# UxuR regulon

Organism: Edwardsiella tarda EIB202
Source: RegPrecise 3
Regulator type: Transcription factor
Regulation mode: repressor
Size: 8 genes in 6 operons
Method: comparative genomics reconstruction; positions are relative to the first gene's start codon

Regulated operons:
Operon gntP
  Sites: TTATTGGTCAACCAAAAA at -70 (score 5.1); AAATTGGTTGACCAAATG at -29 (score 5.8)
  gntP (ETAE_1036): Fructuronate transporter GntP
Operon uxuR
  Site: TTTTTGGTTGACCAATAA at -330 (score 5.3)
  uxuR (ETAE_1037): D-glucuronate repressor, GntR family
Operon exuT2
  Sites: ACATTGGTTAACCAAATA at -207 (score 5.6); AATTTGGCATACCAATAT at -175 (score 5)
  exuT2 (ETAE_1915): D-glucuronate transporter
Operon exuT
  Site: CTGTAGGTCAACCAATTT at -240 (score 4.5)
  exuT (ETAE_0435): Hexuronate transporter
Operon uxaC-uxaB-uxaA
  Site: AAATTGGTTGACCTACAG at -289 (score 4.6)
  uxaC (ETAE_0436): Uronate isomerase (EC 5.3.1.12)
  uxaB (ETAE_0437): Altronate oxidoreductase (EC 1.1.1.58)
  uxaA (ETAE_0438): Altronate hydrolase (EC 4.2.1.7)
Operon exuR
  Site: AAAGTGGTATAACAACTC at -68 (score 4.2)
  exuR (ETAE_0434): exu regulon transcriptional regulator

Biological process: Glucuronate utilization
Effector: Glucuronate
Regulator family: GntR/Others
Regulator locus tag: ETAE_1037, ETAE_2295
Regulog: UxuR - Enterobacteriales
